Proposed mechanism by which miR-21 links hepatic lipid accumulation and the development of cancer
MicroRNA-21 is a potential link between non-alcoholic fatty liver disease and hepatocellular carcinoma via modulation of the HBP1-p53-Srebp1c pathway. Heng Wu, et al. Gut. 2016 Nov;65(11):1850-1860. PMC4882277, F7

Proposed mechanism by which miR-21 links hepatic lipid accumulation and the development of cancer. Hbp1 is a transcriptional activator of p53, a suppressor of cell cycle progression and inhibitor of lipogenesis by inhibiting transcription of Srebp1c. By directly inhibiting Hbp1 expression, miR-21 prevents expression of p53, which facilitates transcription of genes that are required for lipogenesis and the G1/S transition of cell cycle. As a result, increased miR-21 promotes both hepatic lipid accumulation and potentially carcinogenesis.

Possible Homo sapiens genes, matched automatically to the figure's text: HBP1, CCND1, CCNB1, SREBF1
